Slc44a1 (MGI:MGI:2140592)
GO-CAM causal activity model. Organism: Mus musculus.

Annotated activities:
- Slc44a1 has choline transmembrane transporter activity [direct assay: PMID 15474312]
- Slc44a1 acts causally upstream of or within choline transport [direct assay: PMID 15474312]
Other statements:
- Slc44a1 (located in membrane) [direct assay: PMID 15474312]